Reaction class: C1b-C1x:O2b+*-*+C1z:C2b-C1y; C1y-C1z:*-C1x:C1b+C1z+C2y-C1x+C1z+C1y; C2a-C1x:*-C1y:C2y-C1y; C2b-C1y:*-C1x:C1b+C2c-C1x+C1z; C2c-C1z:*-O1a:C1a+C1b+C2b-C1a+C1x+C1y; C2y-C1y:*-*:C1x+C1y+C2a-C1x+C1z+C1x
KEGG reaction class RC02056 (atom-type changes at the reaction centre, the different atoms and the matched atoms)

## Substrate-product pairs
Aphidicolan-16beta-ol / 9alpha-Copalyl diphosphate

## Reactions
9alpha-Copalyl diphosphate + H2O <=> Aphidicolan-16beta-ol + Diphosphate (R06313)
